iECUMN_1333: Cofactor and Prosthetic Group Biosynthesis (part 2 of 2)
Organism: Escherichia coli UMN026
224 reactions and 179 genes.

reaction | equation | compartment | EC | gene rule | PMID
DSCLCOCH: Sirohydrochlorin cobaltochelatase | Co2+ + Dihydrosirohydrochlorin → Cobalt-precorrin-2 + 2 H+ | cytosol | 4.99.1.3 | cysG [ECUMN_3831] | -
UPPDC1: Uroporphyrinogen decarboxylase (uroporphyrinogen III) | 4 H+ + Uroporphyrinogen III → 4 CO2 + Coproporphyrinogen III | cytosol | 4.1.1.37 | hemE [ECUMN_4521] | -
CPPPGO: Coproporphyrinogen oxidase (O2 required) | Coproporphyrinogen III + 2 H+ + O2 → 2 CO2 + 2 H2O + Protoporphyrinogen IX | cytosol | 1.3.3.3 | hemF [ECUMN_2757] | -
PPPGO: Protoporphyrinogen oxidase (aerobic) | 1.5 O2 + Protoporphyrinogen IX → 3 H2O + Protoporphyrin | cytosol | 1.3.3.4 | hemG [ECUMN_4374] | -
PPPGO3: Protoporphyrinogen oxidase (anaerobic) | 3 Fumarate + Protoporphyrinogen IX → Protoporphyrin + 3 Succinate | cytosol | 1.3.3.4 | hemG [ECUMN_4374] | -
CPPPGO2: Oxygen Independent coproporphyrinogen-III oxidase | 2 S-Adenosyl-L-methionine + Coproporphyrinogen III → 2 CO2 + 2 5'-Deoxyadenosine + 2 L-Methionine + Protoporphyrinogen IX | cytosol | 1.3.98.3, 1.3.99.22 | hemN [ECUMN_4390] | -
OHPBAT: O-Phospho-4-hydroxy-L-threonine:2-oxoglutarate aminotransferase | L-Glutamate + 2-Oxo-3-hydroxy-4-phosphobutanoate ⇌ 2-Oxoglutarate + O-Phospho-4-hydroxy-L-threonine | cytosol | 2.6.1.52 | serC [ECUMN_1100] | -
SEPHCHCS: 2-succinyl-5-enolpyruvyl-6-hydroxy-3-cyclohexene-1-carboxylate synthase | 2-Oxoglutarate + H+ + Isochorismate → 2-succinyl-5-enolpyruvyl-6-hydroxy-3-cyclohexene-1-carboxylate + CO2 | cytosol | 2.2.1.9 | menD [ECUMN_2607] | -
SHCHCS3: 2-succinyl-6-hydroxy-2,4-cyclohexadiene 1-carboxylate synthase | 2-succinyl-5-enolpyruvyl-6-hydroxy-3-cyclohexene-1-carboxylate → 2-Succinyl-6-hydroxy-2,4-cyclohexadiene-1-carboxylate + Pyruvate | cytosol | 4.2.99.20 | yfbB [ECUMN_2606] | -
SUCBZS: O-succinylbenzoate-CoA synthase | 2-Succinyl-6-hydroxy-2,4-cyclohexadiene-1-carboxylate → H2O + O-Succinylbenzoate | cytosol | 4.2.1.113 | menC [ECUMN_2604] | -
SUCBZL: O-succinylbenzoate-CoA ligase | ATP + CoA + O-Succinylbenzoate → AMP + Diphosphate + O-Succinylbenzoyl-CoA | cytosol | 6.2.1.26 | menE [ECUMN_2603] | -
DHNCOAS: 1,4-dihydroxy-2-napthoyl-CoA synthase | H+ + O-Succinylbenzoyl-CoA → 1,4-dihydroxy-2-napthoyl-CoA + H2O | cytosol | - | menB [ECUMN_2605] | -
DHNCOAT: 1,4-dihydroxy-2-napthoyl-CoA thioesterase | 1,4-dihydroxy-2-napthoyl-CoA + H2O → CoA + 1,4-Dihydroxy-2-naphthoate + H+ | cytosol | - | ybgC [ECUMN_0824] | -
NPHS: Naphthoate synthase | O-Succinylbenzoyl-CoA → CoA + 1,4-Dihydroxy-2-naphthoate | cytosol | 4.1.3.36 | menB [ECUMN_2605] | -
4HTHRS: 4-Hydroxy-L-threonine synthase | H2O + O-Phospho-4-hydroxy-L-threonine → 4-Hydroxy-L-threonine + Phosphate | cytosol | 4.2.3.1 | thrC [ECUMN_0004] | -
4HTHRK: 4-Hydroxy-L-threonine kinase | 4-Hydroxy-L-threonine + ATP → ADP + H+ + O-Phospho-4-hydroxy-L-threonine | cytosol | 2.7.1 | thrB [ECUMN_0003] | -
ACPS1: Acyl-carrier protein synthase | Apoprotein + CoA → Acyl carrier protein + H+ + Adenosine 3',5'-bisphosphate | cytosol | 2.7.8.7 | acpT [ECUMN_3956] or acpS [ECUMN_2884] | -
AMPMS2: 4-amino-2-methyl-5-phosphomethylpyrimidine synthetase | 5-amino-1-(5-phospho-D-ribosyl)imidazole + H2O + NAD+ → 4-Amino-2-methyl-5-phosphomethylpyrimidine + 2 Formate + 3 H+ + NADH | cytosol | - | thiC [ECUMN_4518] | -
PMPK: Phosphomethylpyrimidine kinase | 4-Amino-2-methyl-5-phosphomethylpyrimidine + ATP → 2-Methyl-4-amino-5-hydroxymethylpyrimidine diphosphate + ADP | cytosol | 2.7.4.7 | thiD [ECUMN_2435] | -
2MAHMP: 2-Methyl-4-amino-5-hydroxymethylpyrimidine diphosphatase | 2-Methyl-4-amino-5-hydroxymethylpyrimidine diphosphate + H2O → 4-Amino-2-methyl-5-phosphomethylpyrimidine + H+ + Phosphate | cytosol | - | cof [ECUMN_0486] or ymfB [ECUMN_1378] | -
ASP1DC: Aspartate 1-decarboxylase | L-Aspartate + H+ → Beta-Alanine + CO2 | cytosol | 4.1.1.15, 4.1.1.11 | panD [ECUMN_0129] | -
PANTS: Pantothenate synthase | Beta-Alanine + ATP + (R)-Pantoate → AMP + H+ + (R)-Pantothenate + Diphosphate | cytosol | 6.3.2.1 | panC [ECUMN_0131] | -
PNTK: Pantothenate kinase | ATP + (R)-Pantothenate → D-4'-Phosphopantothenate + ADP + H+ | cytosol | 2.7.1.33 | coaA [ECUMN_4500] | -
PPNCL2: Phosphopantothenate-cysteine ligase | D-4'-Phosphopantothenate + CTP + L-Cysteine → N-((R)-4-Phosphopantothenoyl)-L-cysteine + CMP + H+ + Diphosphate | cytosol | 6.3.2.5 | dfp [ECUMN_4154] | -
PPCDC: Phosphopantothenoylcysteine decarboxylase | N-((R)-4-Phosphopantothenoyl)-L-cysteine + H+ → CO2 + Pantetheine 4'-phosphate | cytosol | 4.1.1.36 | dfp [ECUMN_4154] | -
PTPATi: Pantetheine-phosphate adenylyltransferase | ATP + H+ + Pantetheine 4'-phosphate → Dephospho-CoA + Diphosphate | cytosol | 2.7.7.3 | coaD [ECUMN_4148] | -
DPCOAK: Dephospho-CoA kinase | ATP + Dephospho-CoA → ADP + CoA + H+ | cytosol | 2.7.1.24 | coaE [ECUMN_0101] | -
TPRDCOAS: Triphosphoribosyl-dephospho-CoA synthase | ATP + Dephospho-CoA → 2'-(5''-triphosphoribosyl)-3'-dephospho-CoA + Adenine | cytosol | 2.4.2.52 | citG [ECUMN_0706] | -
CBLAT: Cob(I)alamin adenosyltransferase | ATP + Cob(I)alamin + H+ ⇌ Adenosylcobalamin + Inorganic triphosphate | cytosol | 2.5.1.17 | btuR [ECUMN_1568] | -
CBIAT: Cobinamide adenyltransferase | ATP + Cobinamide + H+ ⇌ Adenosyl cobinamide + Inorganic triphosphate | cytosol | 2.5.1.17 | btuR [ECUMN_1568] | -
ADOCBIK: Adenosyl cobinamide kinase | Adenosyl cobinamide + ATP → Adenosyl cobinamide phosphate + ADP + H+ | cytosol | 2.7.1.156 | cobU [ECUMN_2329] | -
ACBIPGT: Adenosyl cobinamide phosphate guanyltransferase | Adenosyl cobinamide phosphate + GTP + H+ → Adenosine-GDP-cobinamide + Diphosphate | cytosol | 2.7.7.62 | cobU [ECUMN_2329] | -
ADOCBLS: Adenosylcobalamin 5'-phosphate synthase | Adenosine-GDP-cobinamide + N1-(alpha-D-ribosyl)-5,6-dimethylbenzimidazole → Adenosylcobalamin + GMP + H+ | cytosol | 2.7.8.26 | cobS [ECUMN_2328] | -
ADOCBLPS: Adenosylcobalamin phosphate synthase | N1-(5-Phospho-alpha-D-ribosyl)-5,6-dimethylbenzimidazole + Adenosine-GDP-cobinamide → Adenosylcobalamin-phosphate + GMP + H+ | cytosol | - | cobS [ECUMN_2328] | -
ADOCBLPP: Adenosylcobalamin phosphate phosphatase | Adenosylcobalamin-phosphate [cytosol] + H2O [periplasm] → Adenosylcobalamin [cytosol] + Phosphate [periplasm] | several | - | phpB [ECUMN_0732] | -
CHRPL: Chorismate pyruvate lyase | Chorismate → 4-Hydroxybenzoate + Pyruvate | cytosol | 4.1.3.40 | ubiC [ECUMN_4573] | -
CPMPS: Cyclic pyranopterin monophosphate synthase | GTP + H2O → Cyclic pyranopterin monophosphate + Diphosphate | cytosol | 4.1.99.18 | moaA [ECUMN_0924] and moaC [ECUMN_0926] | -
DB4PS: 3,4-Dihydroxy-2-butanone-4-phosphate synthase | D-Ribulose 5-phosphate → 3,4-dihydroxy-2-butanone 4-phosphate + Formate + H+ | cytosol | 4.1.99.12 | ribB [ECUMN_3529] | -
RBFSa: Riboflavin synthase | 4-(1-D-Ribitylamino)-5-aminouracil + 3,4-dihydroxy-2-butanone 4-phosphate → 6,7-Dimethyl-8-(1-D-ribityl)lumazine + 2 H2O + Phosphate | cytosol | 2.5.1.9, 2.5.1.78 | ribC [ECUMN_1952] | -
RBFSb: Riboflavin synthase | 2 6,7-Dimethyl-8-(1-D-ribityl)lumazine → 4-(1-D-Ribitylamino)-5-aminouracil + Riboflavin | cytosol | 2.5.1.9 | ribE [ECUMN_0453] | -
FLVR: Flavin reductase | H+ + NADPH + Riboflavin → NADP+ + Reduced riboflavin | cytosol | 1.5.1.41, 1.5.1.30 | fre [ECUMN_4368] or (cysI [ECUMN_3091] and cysJ [ECUMN_3092]) | -
FLVRx: Flavin reductase (NAD) | H+ + NADH + Riboflavin → NAD+ + Reduced riboflavin | cytosol | 1.5.1.41, 1.5.1.36 | fre [ECUMN_4368] | -
RBFK: Riboflavin kinase | ATP + Riboflavin → ADP + FMN + H+ | cytosol | 2.7.1.26 | ribF [ECUMN_0025] | -
FMNAT: FMN adenylyltransferase | ATP + FMN + H+ → FAD + Diphosphate | cytosol | 2.7.7.2 | ribF [ECUMN_0025] | -
FMNRx: FMN reductase | FMN + H+ + NADH → Reduced FMN + NAD+ | cytosol | 1.5.1.41, 1.5.1.42, 1.5.1.36, 1.5.1.39, 1.5.1.- | ssuE [ECUMN_1133] or fre [ECUMN_4368] | -
FMNRx2: FMN reductase | FMN + H+ + NADPH → Reduced FMN + NADP+ | cytosol | 1.5.1.38, 1.5.1.39, 1.5.1.- | fre [ECUMN_4368] or ssuE [ECUMN_1133] or (cysI [ECUMN_3091] and cysJ [ECUMN_3092]) | -
DXYLK: 1-Deoxy-D-xylulose kinase | ATP + 1-deoxy-D-xylulose → ADP + 1-deoxy-D-xylulose 5-phosphate + H+ | cytosol | 2.7.1 | xylB [ECUMN_4075] | -
E4PD: Erythrose 4-phosphate dehydrogenase | D-Erythrose 4-phosphate + H2O + NAD+ ⇌ 4-Phospho-D-erythronate + 2 H+ + NADH | cytosol | 1.2.1.72 | epd [ECUMN_3272] or gapA [ECUMN_2068] | -
PERD: Erythronate 4-phosphate (4per) dehydrogenase | 4-Phospho-D-erythronate + NAD+ ⇌ H+ + NADH + 2-Oxo-3-hydroxy-4-phosphobutanoate | cytosol | 1.1.1.290 | pdxB [ECUMN_2660] | -
FADRx_copy1: FAD reductase | FAD + H+ + NADH → FADH2 + NAD+ | cytosol | 1.5.1.37, 1.5.1.36, 1.5.1.45 | fre [ECUMN_4368] | -
FADRx2: FAD reductase | FAD + H+ + NADPH → FADH2 + NADP+ | cytosol | 1.5.1.45, 1.5.1.30 | cysI [ECUMN_3091] and cysJ [ECUMN_3092] | -
GDPDPK: GDP diphosphokinase | ATP + GDP → AMP + H+ + Guanosine 3',5'-bis(diphosphate) | cytosol | 2.7.6.5 | relA [ECUMN_3113] or spoT [ECUMN_4166] | -
PPGPPDP: Guanosine-3',5'-bis(diphosphate) 3'-diphosphatase | H2O + Guanosine 3',5'-bis(diphosphate) → GDP + Diphosphate | cytosol | 3.1.7.2 | spoT [ECUMN_4166] | -
GTHRDHpp: Glutathione hydralase (periplasmic) | Reduced glutathione + H2O → Cys Gly + L-Glutamate | periplasm | 3.4.19.13 | ggt [ECUMN_3909] | -
GTPCI: GTP cyclohydrolase I | GTP + H2O → 2-Amino-4-hydroxy-6-(erythro-1,2,3-trihydroxypropyl)dihydropteridine triphosphate + Formate + H+ | cytosol | 3.5.4.16 | folE [ECUMN_2487] | -
CPH4S: 6-carboxy-5,6,7,8-tetrahydropterin synthase | 2-Amino-4-hydroxy-6-(erythro-1,2,3-trihydroxypropyl)dihydropteridine triphosphate + H2O → Acetaldehyde + 6-carboxy-5,6,7,8-tetrahydropterin + H+ + Inorganic triphosphate | cytosol | 4.1.2.50 | ygcM [ECUMN_3093] | -
CDGS: 7-deaza-7-carboxyguanine synthase | 6-carboxy-5,6,7,8-tetrahydropterin + H+ → 7-deaza-7-carboxyguanine + Ammonium | cytosol | 4.3.99.3 | - | -
CCGS: 7-cyano-7-carbaguanine synthase | ATP + 7-deaza-7-carboxyguanine + Ammonium → ADP + H2O + H+ + Phosphate + 7-cyano-7-carbaguanine | cytosol | 6.3.4.20 | queC [ECUMN_0484] | -
CDGR: 7-cyano-7-deazaguanine reductase | 3 H+ + 2 NADPH + 7-cyano-7-carbaguanine → 2 NADP+ + 7-aminomethyl-7-deazaguanine | cytosol | 1.7.1.13 | queF [ECUMN_3123] | -
DHPTPE: Dihydroneopterin triphosphate 2'-epimerase | 2-Amino-4-hydroxy-6-(erythro-1,2,3-trihydroxypropyl)dihydropteridine triphosphate ⇌ Dihydromonapterin-triphosphate | cytosol | 5.1.99. | folX [ECUMN_2643] | -
DNTPPA: Dihydroneopterin triphosphate pyrophosphatase | 2-Amino-4-hydroxy-6-(erythro-1,2,3-trihydroxypropyl)dihydropteridine triphosphate + H2O → Dihydroneopterin monophosphate + H+ + Diphosphate | cytosol | 3.6.1.67 | mutT [ECUMN_0099] or nudB [ECUMN_2163] | -
DNMPPA: Dihydroneopterin monophosphate dephosphorylase | Dihydroneopterin monophosphate + H2O → Dihydroneopterin + Phosphate | cytosol | 3.6.1.- | - | -
DHNPA2r: Dihydroneopterin aldolase reversible | Dihydroneopterin ⇌ 6-hydroxymethyl dihydropterin + Glycolaldehyde | cytosol | 4.1.2.25 | folB [ECUMN_3541] | -
HPPK2: 6-hydroxymethyl-dihydropterin pyrophosphokinase | 6-hydroxymethyl dihydropterin + ATP → 6-hydroxymethyl-dihydropterin pyrophosphate + AMP + H+ | cytosol | 2.7.6.3 | folK [ECUMN_0139] | -
DHNPTE: Dihydroneopterin epimerase | Dihydroneopterin ⇌ Dihydromonapterin | cytosol | - | folB [ECUMN_3541] | -
DHMPTR: Dihydromonapterin reductase | Dihydromonapterin + H+ + NADPH → NADP+ + Tetrahydromonapterin | cytosol | - | folM [ECUMN_1894] | -
GTPCII2: GTP cyclohydrolase II (25drapp) | GTP + 3 H2O → 2,5-Diamino-6-(ribosylamino)-4-(3H)-pyrimidinone 5'-phosphate + Formate + 2 H+ + Diphosphate | cytosol | 3.5.4.25 | ribA [ECUMN_1579] | -
DHPPDA2: Diaminohydroxyphosphoribosylaminopryrimidine deaminase (25drapp) | 2,5-Diamino-6-(ribosylamino)-4-(3H)-pyrimidinone 5'-phosphate + H2O + H+ → 5-Amino-6-(5'-phosphoribosylamino)uracil + Ammonium | cytosol | 3.5.4.26 | ribD [ECUMN_0452] | -
APRAUR: 5-amino-6-(5-phosphoribosylamino)uracil reductase | 5-Amino-6-(5'-phosphoribosylamino)uracil + H+ + NADPH → 5-Amino-6-(5'-phosphoribitylamino)uracil + NADP+ | cytosol | 1.1.1.193 | ribD [ECUMN_0452] | -
PMDPHT: Pyrimidine phosphatase | 5-Amino-6-(5'-phosphoribitylamino)uracil + H2O → 4-(1-D-Ribitylamino)-5-aminouracil + Phosphate | cytosol | 3.1.3.104, 3.1.3.- | - | -
GTPDPK: GTP diphosphokinase | ATP + GTP → AMP + Guanosine 3'-diphosphate 5'-triphosphate + H+ | cytosol | 2.7.6.5 | relA [ECUMN_3113] | -
GDPTPDP: Guanosine 3'-diphosphate 5'-triphosphate 3'-diphosphatase | Guanosine 3'-diphosphate 5'-triphosphate + H2O → GTP + Diphosphate | cytosol | 3.1.7.2 | spoT [ECUMN_4166] | -
GTPDPDP: Guanosine-5'-triphosphate,3'-diphosphate diphosphatase | Guanosine 3'-diphosphate 5'-triphosphate + H2O → H+ + Phosphate + Guanosine 3',5'-bis(diphosphate) | cytosol | 3.6.1.40, 3.6.1.11 | gpp [ECUMN_4303] | -
DHBSH: 2,3-dihydroxybenzoylserine hydrolase | 2,3-dihydroxybenzoylserine + H2O → 2,3-Dihydroxybenzoate + L-Serine | cytosol | - | - | -
DHBD: 2,3-dihydro-2,3-dihydroxybenzoate dehydrogenase | 2,3-Dihydro-2,3-dihydroxybenzoate + NAD+ ⇌ 2,3-Dihydroxybenzoate + H+ + NADH | cytosol | 1.3.1.28 | entA [ECUMN_0690] | -
DHBS: 2,3-dihydroxybenzoate adenylate synthase | 2,3-Dihydroxybenzoate + ATP + H+ → (2,3-Dihydroxybenzoyl)adenylate + Diphosphate | cytosol | 2.7.7.58 | entE [ECUMN_0688] | -
ENTCS: Enterochelin synthase | 3 (2,3-Dihydroxybenzoyl)adenylate + 3 L-seryl-AMP → 6 AMP + Enterochelin + 9 H+ | cytosol | - | entD [ECUMN_0675] | -
SERASr: (L-seryl)adenylate synthase | ATP + H+ + L-Serine ⇌ Diphosphate + L-seryl-AMP | cytosol | - | entF [ECUMN_0680] | -
HMPK1: Hydroxymethylpyrimidine kinase (ATP) | 4-Amino-5-hydroxymethyl-2-methylpyrimidine + ATP → 4-Amino-2-methyl-5-phosphomethylpyrimidine + ADP + H+ | cytosol | 2.7.1.49 | thiD [ECUMN_2435] or pdxK [ECUMN_2740] | -
HETZK: Hydroxyethylthiazole kinase | 4-Methyl-5-(2-hydroxyethyl)-thiazole + ATP → 4-Methyl-5-(2-phosphoethyl)-thiazole + ADP + H+ | cytosol | 2.7.1.50 | thiM [ECUMN_2436] | -
ICHORS_copy2: Isochorismate synthase | Chorismate → Isochorismate | cytosol | 5.4.4.2 | entC [ECUMN_0687] | -
ICHORT: Isochorismatase | H2O + Isochorismate → 2,3-Dihydro-2,3-dihydroxybenzoate + Pyruvate | cytosol | 3.3.2.1 | entB [ECUMN_0689] | -
ICHORS_copy1: Isochorismate synthase | Chorismate ⇌ Isochorismate | cytosol | 5.4.4.2 | menF [ECUMN_2608] | -
LIPATPT: Lipoate-ATP adenylate transferase | ATP + Lipoate → Lipoyl-AMP + Diphosphate | cytosol | 6.3.1.20, 2.7.7.63 | lplA [ECUMN_5010] | -
LIPAMPL: Lipoyl-adenylate protein ligase | Lipoyl-AMP → AMP + Lipoate (protein bound) | cytosol | - | lplA [ECUMN_5010] | -
LIPOCT: Lipoyl(octanoyl) transferase | H+ + Octanoyl-ACP (n-C8:0ACP) → Acyl carrier protein + Octanoate (protein bound) | cytosol | - | lipB [ECUMN_0723] | -
MALCOAMT: Malonyl-CoA methyltransferase | S-Adenosyl-L-methionine + Malonyl CoA → S-Adenosyl-L-homocysteine + Malonyl-CoA methyl ester | cytosol | - | bioC [ECUMN_0919] | -
OGMEACPS: 3-Oxo-glutaryl-[ACP] methyl ester synthase | H+ + Malonyl-[acyl-carrier protein] + Malonyl-CoA methyl ester → CO2 + CoA + 3-Oxo-glutaryl-[acyl-carrier protein] methyl ester | cytosol | - | fabH [ECUMN_1266] | -
OGMEACPR: 3-Oxo-glutaryl-[ACP] methyl ester reductase | H+ + NADPH + 3-Oxo-glutaryl-[acyl-carrier protein] methyl ester → 3-Hydroxyglutaryl-[acyl-carrier protein] methyl ester + NADP+ | cytosol | - | fabG [ECUMN_1268] | -
OGMEACPD: 3-Oxo-glutaryl-[ACP] methyl ester dehydratase | 3-Hydroxyglutaryl-[acyl-carrier protein] methyl ester → Enoylglutaryl-[acyl-carrier protein] methyl ester + H2O | cytosol | 4.2.1.59 | fabZ [ECUMN_0177] | -
EGMEACPR: Enoylglutaryl-[ACP] methyl ester reductase | Enoylglutaryl-[acyl-carrier protein] methyl ester + H+ + NADPH → Glutaryl-[acyl-carrier protein] methyl ester + NADP+ | cytosol | 1.3.1.10 | fabI [ECUMN_1592] | -
OPMEACPS: 3-Oxo-pimeloyl-[ACP] methyl ester synthase | Glutaryl-[acyl-carrier protein] methyl ester + H+ + Malonyl-[acyl-carrier protein] → Acyl carrier protein + CO2 + 3-Oxo-pimeloyl-[acyl-carrier protein] methyl ester | cytosol | - | fabB [ECUMN_2663] | -
OPMEACPR: 3-Oxo-pimeloyl-[ACP] methyl ester reductase | H+ + NADPH + 3-Oxo-pimeloyl-[acyl-carrier protein] methyl ester → 3-Hydroxypimeloyl-[acyl-carrier protein] methyl ester + NADP+ | cytosol | - | fabG [ECUMN_1268] | -
OPMEACPD: 3-Oxo-pimeloyl-[ACP] methyl ester dehydratase | 3-Hydroxypimeloyl-[acyl-carrier protein] methyl ester → Enoylpimeloyl-[acyl-carrier protein] methyl ester + H2O | cytosol | 4.2.1.59 | fabZ [ECUMN_0177] | -
EPMEACPR: Enoylpimeloyl-[ACP] methyl ester reductase | Enoylpimeloyl-[acyl-carrier protein] methyl ester + H+ + NADPH → NADP+ + Pimeloyl-[acyl-carrier protein] methyl ester | cytosol | 1.3.1.10 | fabI [ECUMN_1592] | -
PMEACPE: Pimeloyl-[ACP] methyl ester esterase | H2O + Pimeloyl-[acyl-carrier protein] methyl ester → Methanol + Pimeloyl-[acyl-carrier protein] | cytosol | 3.1.1.85 | bioH [ECUMN_3871] | -
MOHMT: 3-methyl-2-oxobutanoate hydroxymethyltransferase | 3-Methyl-2-oxobutanoate + H2O + 5,10-Methylenetetrahydrofolate → 2-Dehydropantoate + 5,6,7,8-Tetrahydrofolate | cytosol | 2.1.2.11 | panB [ECUMN_0132] | -
DPR: 2-dehydropantoate 2-reductase | 2-Dehydropantoate + H+ + NADPH → NADP+ + (R)-Pantoate | cytosol | 1.1.1.169 | panE [ECUMN_0464] or ilvC [ECUMN_4300] | -
NADDP: NAD diphosphatase | H2O + NAD+ → AMP + 2 H+ + NMN | cytosol | 3.6.1.22, 3.6.1.9 | nudC [ECUMN_4520] or ligA [ECUMN_2733] | -
NMNAT: Nicotinamide-nucleotide adenylyltransferase | ATP + H+ + NMN → NAD+ + Diphosphate | cytosol | 2.7.7.18, 2.7.7.1 | nadR [ECUMN_5014] or nadD [ECUMN_0733] | -
NMNDA: Nicotinamide-nucleotide amidase | H2O + NMN → Ammonium + Nicotinate D-ribonucleotide | cytosol | 3.5.1.42 | - | -
NNDMBRT: Nicotinate-nucleotide dimethylbenzimidazole phosphoribosyltransferase | 5,6-Dimethylbenzimidazole + Nicotinate D-ribonucleotide → N1-(5-Phospho-alpha-D-ribosyl)-5,6-dimethylbenzimidazole + H+ + Nicotinate | cytosol | 2.4.2.21 | cobT [ECUMN_2327] | -
RZ5PP: Alpha-ribazole 5-phosphate phosphatase | N1-(5-Phospho-alpha-D-ribosyl)-5,6-dimethylbenzimidazole + H2O → Phosphate + N1-(alpha-D-ribosyl)-5,6-dimethylbenzimidazole | cytosol | 3.1.3.73 | phpB [ECUMN_0732] | -
NAMNPP: Nicotinic acid mononucleotide pyrophosphorylase | ATP + H2O + Nicotinate + 5-Phospho-alpha-D-ribose 1-diphosphate → ADP + Nicotinate D-ribonucleotide + Phosphate + Diphosphate | cytosol | 6.3.4.21 | pncB [ECUMN_1125] | -
NMNN: NMN nucleosidase | H2O + NMN → H+ + Nicotinamide + Alpha-D-Ribose 5-phosphate | cytosol | 3.2.2.14 | - | -
NNAM: Nicotinamidase | H2O + Nicotinamide → Nicotinate + Ammonium | cytosol | 3.5.1.19 | pncA [ECUMN_2057] | -
NADK: NAD kinase | ATP + NAD+ → ADP + H+ + NADP+ | cytosol | 2.7.1.23 | yfjB [ECUMN_2939] | -
NADN: NAD nucleosidase | H2O + NAD+ → ADPribose + H+ + Nicotinamide | cytosol | 3.5.1.-, 3.2.2.5, 3.2.2.6 | - | -
NADPPPS: NADP phosphatase | H2O + NADP+ → NAD+ + Phosphate | cytosol | 3.1.3.2, 3.1.3.-, 3.1.3.1 | - | -
NADS1: NAD synthase (nh3) | ATP + Deamino-NAD+ + Ammonium → AMP + H+ + NAD+ + Diphosphate | cytosol | 6.3.5.1, 6.3.1.5 | nadE [ECUMN_2029] | -
OCTNLL: Octanoate non-lipoylated apo domain ligase | ATP + H+ + Octanoate (n-C8:0) → AMP + Octanoate (protein bound) + Diphosphate | cytosol | - | lplA [ECUMN_5010] | -
QULNS: Quinolinate synthase | Dihydroxyacetone phosphate + Iminoaspartate → 2 H2O + Phosphate + Quinolinate | cytosol | 2.5.1.72 | nadA [ECUMN_0834] | -
NNDPR: Nicotinate-nucleotide diphosphorylase (carboxylating) | 2 H+ + 5-Phospho-alpha-D-ribose 1-diphosphate + Quinolinate → CO2 + Nicotinate D-ribonucleotide + Diphosphate | cytosol | 2.4.2.19 | nadC [ECUMN_0106] | -
TYRL: Tyrosine lyase | S-Adenosyl-L-methionine + NADPH + L-Tyrosine → P-Cresol + 5'-Deoxyadenosine + Dehydroglycine + H+ + L-Methionine + NADP+ | cytosol | 4.1.99.19 | thiG [ECUMN_4514] | -
TMK: Thiamine kinase | ATP + Thiamin → ADP + H+ + Thiamin monophosphate | cytosol | 2.7.1.89 | ycfN [ECUMN_1284] | -
BSORx: Biotin sulfoxide reductase | D-biotin d-sulfoxide + H+ + NADH → Biotin + H2O + NAD+ | cytosol | - | bisC [ECUMN_4063] | -
NMNR: Nmn hydrolysis | H2O + NMN → Phosphate + N Ribosylnicotinamide | extracellular space | 3.1.3.5, 3.1.3.- | ygcM [ECUMN_3093] | -
RNMK: Ribosylnicotinamide kinase | ATP + N Ribosylnicotinamide → ADP + H+ + NMN | cytosol | 2.7.1.22 | nadR [ECUMN_5014] | -
BSORy: Biotin sulfoxide reductase | D-biotin d-sulfoxide + H+ + NADPH → Biotin + H2O + NADP+ | cytosol | 1.-.-.- | bisC [ECUMN_4063] | -